# ABC1-B subfamily
Organism: Homo sapiens
Source: scConnect, family

Members (4):
- ADCK1, ADCK5, COQ8A, COQ8B